PRPP biosynthesis (MetaCyc pathway; reactions matched in BKMS-react)

1. ATP + D-ribose 5-phosphate = AMP + 5-phospho-alpha-D-ribose 1-diphosphate
   enzyme: ribose-phosphate diphosphokinase (EC 2.7.6.1) [Homo sapiens PRPS1, PRPS2, PRPS1L1; Mus musculus Prps1, Prps2; Saccharomyces cerevisiae S288C PRS1, PRS2, PRS3, PRS4, PRS5; Escherichia coli K-12 prs; Arabidopsis thaliana PRS1, PRS2, PRS3, PRS4, PRS5; Bacillus subtilis subsp. subtilis str. 168 prs]
   note: natural substrates
   ids: KEGG R01049; MetaCyc PRPPSYN-RXN; BRENDA BR47854
Gene names in square brackets are Swiss-Prot proteins with that EC number.